# two-component system, NtrC family, sensor histidine kinase HupT/HoxJ
KEGG ortholog K19661
Symbol: hupT, hoxJ
EC: 2.7.13.3

Pathways
  Two-component system (map02020)

Functional classification
  KEGG Orthology (KO) > Brite Hierarchies > Protein families: metabolism > Protein kinases
  KEGG Orthology (KO) > Brite Hierarchies > Protein families: signaling and cellular processes > Two-component system
  Enzymes > 2. Transferases > 2.7  Transferring phosphorus-containing groups > 2.7.13  Protein-histidine kinases > 2.7.13.3  histidine kinase
  Protein kinases > Histidine kinases > NtrC family
  Two-component system > NtrC family > HupT-HupR (hydrogenase synthesis regulation)

Cross-references
  COG: COG3852
  GO: 0000155

References
  Lenz O et al. A hydrogen-sensing system in transcriptional regulation of hydrogenase gene expression in Alcaligenes species. J Bacteriol 179:1655-63 (1997) PMID:9045826
  Dischert W et al. The synthesis of Rhodobacter capsulatus HupSL hydrogenase is regulated by the two-component HupT/HupR system. Mol Microbiol 34:995-1006 (1999) doi:10.1046/j.1365-2958.1999.01660.x
